# UDP-N-acetylglucosamine 4,6-dehydratase (configuration-inverting)
EC 4.2.1.115
Class: Lyases > Carbon-oxygen lyases > Hydro-lyases
Systematic name: UDP-N-acetyl-alpha-D-glucosamine hydro-lyase (inverting; UDP-2-acetamido-2,6-dideoxy-beta-L-arabino-hex-4-ulose-forming)
Also called: FlaA1; UDP-N-acetylglucosamine 5-inverting 4,6-dehydratase; PseB; UDP-N-acetylglucosamine hydro-lyase (inverting; UDP-2-acetamido-2,6-dideoxy-beta-L-arabino-hex-4-ulose-forming)

Reaction:
UDP-N-acetyl-alpha-D-glucosamine = UDP-2-acetamido-2,6-dideoxy-beta-L-arabino-hex-4-ulose + H2O

Reactions in KEGG:
UDP-N-acetyl-alpha-D-glucosamine <=> UDP-2-acetamido-2,6-dideoxy-beta-L-arabino-hexos-4-ulose + H2O (R09697)

Substrates:
UDP-N-acetyl-alpha-D-glucosamine

Products:
UDP-2-acetamido-2,6-dideoxy-beta-L-arabino-hex-4-ulose; H2O

Pathways:
O-Antigen nucleotide sugar biosynthesis (map00541)
Metabolic pathways (map01100)

Comment:
Contains NADP+ as a cofactor. This is the first enzyme in the biosynthetic pathway of pseudaminic acid [3], a sialic-acid-like sugar that is unique to bacteria and is used by Helicobacter pylori to modify its flagellin. This enzyme plays a critical role in H. pylori's pathogenesis, being involved in the synthesis of both functional flagella and lipopolysaccharides [1,2]. It is completely inhibited by UDP-alpha-D-galactose. The reaction results in the chirality of the C-5 atom being inverted. It is thought that Lys-133 acts sequentially as a catalytic acid, protonating the C-6 hydroxy group and as a catalytic base, abstracting the C-5 proton, resulting in the elimination of water. This enzyme belongs to the short-chain dehydrogenase/reductase family of enzymes.

Orthologs:
UDP-N-acetylglucosamine 4,6-dehydratase (elg1, pglF, K24336)
UDP-N-acetylglucosamine 4,6-dehydratase (pseB, fnlA, K15894)

History:
EC 4.2.1.115 created 2009

References:
Ishiyama N et al. Structural studies of FlaA1 from Helicobacter pylori reveal the mechanism for inverting 4,6-dehydratase activity. J Biol Chem 281:24489-95 (2006) PMID:16651261
Schirm M et al. Structural, genetic and functional characterization of the flagellin glycosylation process in Helicobacter pylori. Mol Microbiol 48:1579-92 (2003) PMID:12791140
Schoenhofen IC et al. Elucidation of the CMP-pseudaminic acid pathway in Helicobacter pylori: synthesis from UDP-N-acetylglucosamine by a single enzymatic reaction. Glycobiology 16:8C-14C (2006) PMID:16751642
